NRP1+PLXNA1
Organism: Homo sapiens

Ligands in cell-cell communication lists:
- SEMA3A (Semaphorin-3A): listed by CellChatDB (via LIANA), CellChatDB v2, CellPhoneDB (via LIANA), CellPhoneDB v5, Cellinker (via LIANA), ICELLNET (via LIANA), ICELLNET v2, LIANA consensus, OmniPath ligrecextra; SEMA3 signalling; secreted signaling; Signaling by Semaphorin; ligand-receptor; Semaphorin; PMID 27533782, 22325954, 22723296, 10520994
- SEMA4A (Semaphorin-4A): listed by CellChatDB (via LIANA), CellChatDB v2, Cellinker (via LIANA), LIANA consensus; SEMA4 signalling; cell-cell contact; PMID 27533782
- SEMA3B (Semaphorin-3B): listed by CellChatDB (via LIANA), CellChatDB v2, LIANA consensus; SEMA3 signalling; secreted signaling; PMID 27533782
- SEMA3C (Semaphorin-3C): listed by CellChatDB (via LIANA), CellChatDB v2, LIANA consensus; SEMA3 signalling; secreted signaling; PMID 27533782
- SEMA3D (Semaphorin-3D): listed by CellChatDB (via LIANA), CellChatDB v2, LIANA consensus; SEMA3 signalling; secreted signaling; PMID 27533782